A drug

Properties
  Formula: C6450H9934N1718O2012S42
  Exact mass: 144993.6102
  Mol weight: 145083.00
  Type: Peptide Monoclonal antibody
  Sequence: (Heavy chain) QVQLVESGGG VVQPGRSLRL SCAASGFTFS SYAMHWVRQA PGKGLEWVAV IPFDGRNKYY ADSVTGRFTI SRDNSKNTLY LQMNSLRAED TAVYYCASSS GYLFHSDYWG QGTLVTVSSA STKGPSVFPL APSSKSTSGG TAALGCLVKD YFPEPVTVSW NSGALTSGVH TFPAVLQSSG LYSLSSVVTV PSSSLGTQTY ICNVNHKPSN TKVDKRVEPK SCDKTHTCPP CPAPELLGGP SVFLFPPKPK DTLMISRTPE VTCVVVDVSH EDPEVKFNWY VDGVEVHNAK TKPREEQYNS TYRVVSVLTV LHQDWLNGKE YKCKVSNKAL PAPIEKTISK AKGQPREPQV YTLPPSREEM TKNQVSLTCL VKGFYPSDIA VEWESNGQPE NNYKTTPPVL DSDGSFFLYS KLTVDKSRWQ QGNVFSCSVL HEALHSHYTQ KSLSLSPG (Light chain) DIQMTQSPST LSASVGDRVT ITCRASQSIS NWLAWFQQKP GKAPKLLIYE ASSLESGVPS RFSGSGSGTE FTLTISSLQP DDFATYYCQQ YNSYPWTFGQ GTKVEIKRTV AAPSVFIFPP SDEQLKSGTA SVVCLLNNFY PREAKVQWKV DNALQSGNSQ ESVTEQDSKD STYSLSSTLT LSKADYEKHK VYACEVTHQG LSSPVTKSFN RGEC (Disulfide bridge: H22-H96, H146-H202, H222-L214, H228-H'228, H231-H'231, H263-H323, H369-H427, H'22-H'96, H'146-H'202, H'222-L'214, H'263-H'323, H'369-H'427, L23-L88, L134-L194, L'23-L'88, L'134-L'194)

Efficacy
  Antiviral

Targets
  SARS-CoV-2 spike glycoprotein

Pathways of the targets
  Viral genome structure (ko03230)
  Coronavirus disease (ko05171)

Class
  Antiviral
  DG03174  Anti-SARS-CoV-2 agent

This drug is Ogalvibart (USAN/INN).
KEGG drug D12325

Classification
  Drug groups > Antiviral > DG03174  Anti-SARS-CoV-2 agent
  Antimicrobials > Antivirals > Entry, fusion or uncoating inhibitor > Coronavirus spike protein

Comment
  Treatment of SARS-CoV-2 infection

Cross-references
  CAS: 2599039-60-6
  PubChem: 497620738
